Curated chemical-gene interactions, Comparative Toxicogenomics Database
Organism: Homo sapiens

The compound binds to protein:
- SLC22A5 (PMID 19539806)

The compound results in decreased expression of mRNA:
- SLC22A5 (PMID 30465787)

The compound results in decreased expression of protein:
- SLC22A5 (PMID 30465787)

Interactions in context:
- the compound promotes the reaction [Paraquat deficiency inhibits the reaction [Paraquat promotes the reaction [APP protein binds to APP protein]]] (PMID 33290254)
- Aluminum inhibits the reaction [BBOX1 protein results in increased chemical synthesis of the compound] (PMID 21439360)
- BBOX1 protein results in increased chemical synthesis of the compound (PMID 21439360)
- Hydrogen Peroxide inhibits the reaction [BBOX1 protein results in increased chemical synthesis of the compound] (PMID 21439360)
- Ketoglutaric Acids inhibits the reaction [Aluminum inhibits the reaction [BBOX1 protein results in increased chemical synthesis of the compound]] (PMID 21439360)
- Ketoglutaric Acids inhibits the reaction [Hydrogen Peroxide inhibits the reaction [BBOX1 protein results in increased chemical synthesis of the compound]] (PMID 21439360)
- the compound inhibits the reaction [quinone results in increased activity of CASP3 protein] (PMID 32478940)
- the compound inhibits the reaction [quinone results in increased activity of CASP8 protein] (PMID 32478940)
- the compound inhibits the reaction [quinone results in increased activity of CASP9 protein] (PMID 32478940)
- the compound inhibits the reaction [quinone results in decreased expression of CPT1A protein] (PMID 32478940)
- [Doxorubicin co-treated with the compound] results in increased expression of CPT1A mRNA (PMID 16283381)
- [Genistein co-treated with the compound] results in increased expression of CPT1A protein (PMID 16362726)
- the compound promotes the reaction [[Bezafibrate results in increased activity of CPT2 protein] which results in increased abundance of Adenosine Triphosphate] (PMID 21816645)
- the compound inhibits the reaction [quinone results in decreased expression of HADHA protein] (PMID 32478940)
- SLC22A4 protein results in increased uptake of the compound (PMID 21256917, 33007874)
- Amiodarone inhibits the reaction [SLC22A5 protein results in increased uptake of the compound] (PMID 21641380)
- Atorvastatin inhibits the reaction [SLC22A5 protein results in increased uptake of the compound] (PMID 21641380)
- Betaine inhibits the reaction [SLC22A5 protein results in increased uptake of the compound] (PMID 16928358)
- the compound inhibits the reaction [SLC22A5 protein results in increased abundance of Doxorubicin] (PMID 37453608)
- the compound inhibits the reaction [SLC22A5 protein results in increased transport of pivaloylcarnitine] (PMID 19539806)
- Choline inhibits the reaction [SLC22A5 protein results in increased uptake of the compound] (PMID 16928358)
- Clozapine inhibits the reaction [SLC22A5 protein results in increased uptake of the compound] (PMID 30465787)
- [Doxorubicin co-treated with the compound] results in increased expression of SLC22A5 mRNA (PMID 16283381)
- grepafloxacin affects the reaction [SLC22A5 protein results in increased uptake of the compound] (PMID 16928358)
- Ipratropium inhibits the reaction [SLC22A5 protein results in increased uptake of the compound] (PMID 21641380)
- Lidocaine inhibits the reaction [SLC22A5 protein results in increased uptake of the compound] (PMID 21641380)
- Nifedipine inhibits the reaction [SLC22A5 protein results in increased uptake of the compound] (PMID 21641380)
- Ofloxacin inhibits the reaction [SLC22A5 protein results in increased uptake of the compound] (PMID 16928358)
- Olanzapine inhibits the reaction [SLC22A5 protein results in increased uptake of the compound analog] (PMID 31437515)
- pivaloylcarnitine inhibits the reaction [SLC22A5 protein results in increased transport of the compound] (PMID 19539806)
- Propranolol inhibits the reaction [SLC22A5 protein results in increased uptake of the compound] (PMID 21641380)
- Quetiapine Fumarate inhibits the reaction [SLC22A5 protein results in increased uptake of the compound] (PMID 30465787)
- SLC22A5 protein affects the uptake of the compound (PMID 15486076)
- SLC22A5 protein results in increased transport of the compound (PMID 19539806)
- SLC22A5 protein results in increased uptake of the compound (PMID 16928358, 18762717, 18981167)
- SLC22A5 protein results in increased uptake of the compound analog (PMID 31437515)
- Spironolactone inhibits the reaction [SLC22A5 protein results in increased uptake of the compound] (PMID 21641380)
- talinolol inhibits the reaction [SLC22A5 protein results in increased uptake of the compound] (PMID 21641380)
- ziprasidone inhibits the reaction [SLC22A5 protein results in increased uptake of the compound] (PMID 30465787)

Effects on cell and tissue processes:
- [Ribavirin affects amine metabolic process] which affects the abundance of the compound, in Lung, Cell Line, Tumor (PMID 36529159)
- [sodium arsenite affects amine metabolic process] which results in decreased abundance of the compound, in Hep G2 Cells (PMID 38734222)
- the compound inhibits the reaction [quinone results in increased apoptotic process], in K562 Cells (PMID 32478940)
- [4'-methoxy-1-naphthylfenoterol affects carnitine metabolic process] which results in increased abundance of the compound, in Pancreas, Cell Line, Tumor (PMID 28741686)
- [4'-methoxy-1-naphthylfenoterol affects carnitine metabolic process] which results in increased abundance of the compound, in MCF-7 Cells (PMID 28741686)
- [4'-methoxy-1-naphthylfenoterol affects carnitine metabolic process] which results in increased abundance of the compound, in Breast, Cell Line, Tumor (PMID 28741686)
- [bisphenol A affects carnitine metabolic process] which results in increased export of the compound, in Mesenchymal Stem Cells, Cells, Cultured, Adipocytes, Extracellular Fluid (PMID 38048832)
- [bufalin affects carnitine metabolic process] which results in increased abundance of the compound, in A549 Cells (PMID 36924737)
- [enilconazole affects carnitine metabolic process] which results in decreased abundance of the compound, in Caco-2 Cells (PMID 36150497)
- [Isoniazid affects carnitine metabolic process] which results in decreased abundance of the compound, in Hep G2 Cells (PMID 40015660)
- [quinone affects carnitine metabolic process] which results in decreased abundance of the compound, in K562 Cells (PMID 32478940)
- [Vinblastine affects carnitine metabolic process] which results in decreased abundance of the compound, in MCF-7 Cells (PMID 38101600)
- [Atazanavir Sulfate affects carnitine transmembrane transport] which results in decreased import of the compound, in Placenta, Cell Line, Tumor (PMID 30735677)
- [Atazanavir Sulfate affects carnitine transmembrane transport] which results in decreased import of the compound, in Placenta, Microvilli, Cell Membrane (PMID 30735677)
- the compound affects carnitine transmembrane transport, in Placenta, Cell Line, Tumor (PMID 30735677)
- [the compound affects carnitine transmembrane transport] which results in decreased import of the compound, in Placenta, Cell Line, Tumor (PMID 30735677)
- [Clozapine results in decreased carnitine transmembrane transport] which results in decreased uptake of the compound, in Hep G2 Cells (PMID 30465787)
- [Clozapine results in decreased carnitine transmembrane transport] which results in decreased uptake of the compound, in Kidney Tubules, Proximal, Cell Line, Transformed (PMID 30465787)
- [dolutegravir affects carnitine transmembrane transport] which results in decreased import of the compound, in Placenta, Microvilli, Cell Membrane (PMID 30735677)
- [elvitegravir affects carnitine transmembrane transport] which results in decreased import of the compound, in Placenta, Cell Line, Tumor (PMID 30735677)
- [elvitegravir affects carnitine transmembrane transport] which results in decreased import of the compound, in Placenta, Microvilli, Cell Membrane (PMID 30735677)
- [Lopinavir affects carnitine transmembrane transport] which results in decreased import of the compound, in Placenta, Cell Line, Tumor (PMID 30735677)
- [Lopinavir affects carnitine transmembrane transport] which results in decreased import of the compound, in Placenta, Microvilli, Cell Membrane (PMID 30735677)
- [Maraviroc affects carnitine transmembrane transport] which results in decreased import of the compound, in Placenta, Microvilli, Cell Membrane (PMID 30735677)
- [Rilpivirine affects carnitine transmembrane transport] which results in decreased import of the compound, in Placenta, Cell Line, Tumor (PMID 30735677)
- [Rilpivirine affects carnitine transmembrane transport] which results in decreased import of the compound, in Placenta, Microvilli, Cell Membrane (PMID 30735677)
- [Ritonavir affects carnitine transmembrane transport] which results in decreased import of the compound, in Placenta, Cell Line, Tumor (PMID 30735677)
- [Ritonavir affects carnitine transmembrane transport] which results in decreased import of the compound, in Placenta, Microvilli, Cell Membrane (PMID 30735677)
- [Ritonavir affects carnitine transmembrane transport] which results in decreased import of the compound, in Placenta, Chorionic Villi (PMID 30735677)
- [Saquinavir affects carnitine transmembrane transport] which results in decreased import of the compound, in Placenta, Cell Line, Tumor (PMID 30735677)
- [Saquinavir affects carnitine transmembrane transport] which results in decreased import of the compound, in Placenta, Microvilli, Cell Membrane (PMID 30735677)
- [Saquinavir affects carnitine transmembrane transport] which results in decreased import of the compound, in Placenta, Chorionic Villi (PMID 30735677)
- [tipranavir affects carnitine transmembrane transport] which results in decreased import of the compound, in Placenta, Cell Line, Tumor (PMID 30735677)
- [tipranavir affects carnitine transmembrane transport] which results in decreased import of the compound, in Placenta, Microvilli, Cell Membrane (PMID 30735677)
- [Verapamil affects carnitine transmembrane transport] which results in decreased import of the compound, in Placenta, Cell Line, Tumor (PMID 30735677)
- [Verapamil affects carnitine transmembrane transport] which results in decreased import of the compound, in Placenta, Microvilli, Cell Membrane (PMID 30735677)
- [Olanzapine results in decreased carnitine transport] which results in decreased uptake of the compound analog, in Hep G2 Cells (PMID 31437515)
- the compound inhibits the reaction [quinone results in decreased cellular metabolic process], in K562 Cells (PMID 32478940)
- the compound results in decreased cellular metabolic process, in Hep G2 Cells (PMID 36617552)
- the compound results in decreased cellular metabolic process, in Hepatocytes, Cell Line, Tumor (PMID 36617552)
- the compound results in increased cellular metabolic process, in K562 Cells (PMID 32478940)
- the compound inhibits the reaction [quinone results in increased cellular response to DNA damage stimulus], in K562 Cells (PMID 32478940)
- the compound inhibits the reaction [[quinone affects lipid catabolic process] which results in increased abundance of Malondialdehyde], in K562 Cells, Intracellular Space (PMID 32478940)
- the compound inhibits the reaction [Olanzapine results in increased lipid droplet formation], in Hep G2 Cells (PMID 31437515)
- the compound inhibits the reaction [Capsaicin results in increased positive regulation of cytosolic calcium ion concentration], in Cornea, Keratinocytes, Cell Line, Transformed (PMID 30524369)
- the compound inhibits the reaction [Capsaicin results in increased positive regulation of monoatomic ion transmembrane transport], in Cornea, Keratinocytes, Cell Line, Transformed (PMID 30524369)
- the compound inhibits the reaction [[quinone affects reactive oxygen species metabolic process] which results in increased abundance of Reactive Oxygen Species], in K562 Cells, Intracellular Space (PMID 32478940)
- [Zoledronic Acid results in decreased regulation of fatty acid metabolic process] which results in decreased abundance of the compound, in Kidney Tubules, Proximal, Epithelial Cells, Cell Line (PMID 28871336)
- the compound inhibits the reaction [quinone affects regulation of mitochondrial membrane potential], in K562 Cells, Mitochondrial Membranes (PMID 32478940)

Compound: Carnitine (MeSH D002331)
